Sulconazole
KEGG drug group DG00366

[Class]
- Antifungal
- DG01883  Imidazole antifungal

[Members]
- D08535  Sulconazole (INN)
- D00886  Sulconazole nitrate (JAN/USP)  <JP/US>

[Comment]
- ATC code: D01AC09
